EC 4.2.3.212: (+)-delta-cadinol synthase

Other names: delta-cadinol synthase
Class: Lyases (EC 4.-.-.-) > Carbon-oxygen lyases (EC 4.2.-.-) > Acting on phosphates (EC 4.2.3.-)
Reaction catalysed:
- (2E,6E)-farnesyl diphosphate + H2O = (+)-delta-cadinol + diphosphate
Rhea reactions: (2E,6E)-farnesyl diphosphate + H2O = (+)-delta-cadinol + diphosphate (RHEA:78271)
Comments:
- The enzyme is involved in the biosynthesis of sesquiterpenoids from (2E,6E)-farnesyl diphosphate in fungi such as Boreostereum vibrans and Coniophora puteana.
Cofactors recorded on its proteins: Mg(2+) (3)

Swiss-Prot proteins (3 in 2 organisms):
- Boreostereum vibrans (Stereum vibrans): BvCS (A0A3G1HQN7)
- Coniophora puteana (strain RWD-64-598) (Brown rot fungus): Copu5 (A0A5M3MX24), Copu9 (A0A5M3MXY8)
